Sp110 (MGI:MGI:1923364)
GO-CAM causal activity model. Organism: Mus musculus.

Annotated activities:
- Sp110 acts causally upstream of or within positive regulation of apoptotic process [direct assay: PMID 15815631]
- Sp110 acts causally upstream of or within response to bacterium [direct assay: PMID 15815631]